benzo[a]pyrene-7,8-oxide hydrolase
KEGG reaction R07082

[Equation]
Benzo[a]pyrene-7,8-oxide + H2O <=> Benzo[a]pyrene-7,8-dihydrodiol

[Compounds]
- H2O (C00001, H2O)
- Benzo[a]pyrene-7,8-oxide (C14850, C20H12O)
- Benzo[a]pyrene-7,8-dihydrodiol (C14852, C20H14O2)

[Substrate-product pairs]
- Benzo[a]pyrene-7,8-oxide / Benzo[a]pyrene-7,8-dihydrodiol (RC01728)

[Pathways]
- Metabolism of xenobiotics by cytochrome P450 (map00980)

[Enzymes]
- and (EC 3.3.2.9)

[Orthologs]
- microsomal epoxide hydrolase (EPHX1, K01253): human EPHX1
